MNXR195369: phytoene desaturase (neurosporene-forming)

Reaction: hydrogen(.) (MNXM1108019) + all-trans-neurosporene (MNXM1370532) = zeta-carotene (MNXM726183)
Not balanced or not checked.
Compounds:
- hydrogen(.) (MNXM1108019; chebi:29235), H, charge 0, SMILES [H]
- all-trans-neurosporene (MNXM1370532; chebi:16833), C40H58, charge 0, SMILES CC(C)=CCC/C(C)=C/C=C/C(C)=C/C=C/C(C)=C/C=C/C=C(C)/C=C/C=C(\C)CC/C=C(\C)CCC=C(C)C
- zeta-carotene (MNXM726183; chebi:27362), C40H60, charge 0, SMILES CC(C)=CCCC(C)=CCCC(C)=CC=CC(C)=CC=CC=C(C)C=CC=C(C)CCC=C(C)CCC=C(C)C
EC numbers: 1.3.99.28 (phytoene desaturase (neurosporene-forming))

The same reaction in each source database:
- SABIO-RK 4449: zeta-Carotene = Hydrogen + Neurosporene
